MNXR115268: Aspergillus deoxyribonuclease K1

Reaction: a 3' phosphooligo-deoxyribonucleotide + a 2'-deoxyribonucleoside 3'-phosphate = DNA + H2O
Not balanced or not checked.
Compounds:
- a 3' phosphooligo-deoxyribonucleotide (MNXM162915; metacycM:3-phosphooligo-deoxyribonucleotides), C5H7O9P2*2, charge -3, SMILES [*]OP(=O)([O-])OC[C@H]1O[C@@H]([*])C[C@@H]1OP(=O)([O-])[O-]
- a 2'-deoxyribonucleoside 3'-phosphate (MNXM34215; chebi:131705), C5H8O6P*, charge -2, SMILES [*][C@H]1C[C@H](OP(=O)([O-])[O-])[C@@H](CO)O1
- DNA (MNXM634; keggC:C00039), C15H25O13P2*3, charge 0, SMILES [*][C@H]1C[C@H](OP(=O)(O)OC[C@H]2O[C@@H]([*])C[C@@H]2OP(=O)(O)OC[C@H]2O[C@@H]([*])C[C@@H]2O)[C@@H](CO)O1
- H2O (WATER; mnx:WATER), H2O, charge 0, SMILES [H]O[H]
EC numbers: 3.1.22.2 (Aspergillus deoxyribonuclease K1)

The same reaction in each source database:
- MetaCyc 3.1.22.2-RXN: DNA + H2O => a 3' phosphooligo-deoxyribonucleotide + a 2'-deoxyribonucleoside 3'-monophosphate
